Type: synthetic organic

Targets:
- 5-HT4 receptor [Htr4] (agonist, partial agonist; pKd 9.3; rat; PMID 9225293)
- 5-HT4 receptor (antagonist, selective; pKd 9.7; guinea pig; PMID 9225293)

Ligand: [3H]RS 57639